EC 1.1.1.250: D-arabinitol 2-dehydrogenase (BRENDA)
Synonyms: ArDH, D-arabinitol 2-dehydrogenase (ribulose-forming), D-arabinitol dehydrogenase, D-arabitol 2-dehydrogenase, dehydrogenase, D-arabinitol (Candida albicans clone pEMBLYe23 gene arDH reduced), NAD-dependent arabitol dehydrogenase (Candida albicans clone pEMBLYe23), TM_0297
BRENDA pathways: degradation of sugar alcohols
KEGG pathways: Pentose and glucuronate interconversions
MetaCyc pathways: D-arabinose degradation V; xylitol degradation I

Protein in Thermotoga maritima: gene tm0297 [Kallnik 2011a]; TM_0297 (Q9WYD3) [Kallnik 2011b]
Substrates and products in Thermotoga maritima: D-arabinitol + NAD+ <=> D-ribulose + NADH + H+ [Kallnik 2011a]; D-xylitol + NAD+ <=> D-xylulose + NADH + H+ [Kallnik 2011a]; the enzyme exclusively catalyzed the NAD(H)-dependent oxidoreduction of D-arabitol, D-xylitol, D-ribulose, or D-xylulose [Kallnik 2011a]; D-arabitol + NAD+ -> D-ribulose + NADH + H+ [Kallnik 2011b]; D-ribulose + NADH + H+ -> D-arabitol + NAD+ [Kallnik 2011b]; D-xylitol + NAD+ -> D-xylulose + NADH + H+ [Kallnik 2011b]; D-xylulose + NADH + H+ -> D-xylitol + NAD+ [Kallnik 2011b]
Cofactors in Thermotoga maritima: NAD+ (dependent on) [Kallnik 2011a]; NADH (dependent on) [Kallnik 2011a]; NAD+ (no activity with NADP+) [Kallnik 2011b]; NADH (no activity with NADPH) [Kallnik 2011b]
Metals and ions in Thermotoga maritima: K+ (twofold activation at 60 mM, contributes to the overall stability of the protein and ise not required for catalytic activity) [Kallnik 2011a]; Mg2+ (twofold activation at 55 mM, contributes to the overall stability of the protein and is not required for catalytic activity) [Kallnik 2011a]; no effect on the activity by CaCl2 or NaCl [Kallnik 2011a]; K+ (60 mM, twofold increase in catalytic rates. K+ likely contributes to the overall stability of the protein and is not required for catalytic activity) [Kallnik 2011b]; Mg2+ (55 mM, twofold increase in catalytic rates. Mg2+ likely contributes to the overall stability of the protein and is not required for catalytic activity) [Kallnik 2011b]; no effect on the activity is observed with CaCl2 or NaCl addition, up to 150 mM [Kallnik 2011b]
KM in Thermotoga maritima: 0.027 mM for NADH (with D-ribulose, pH 7.5, 85°C, recombinant Strep-tagged enzyme) [Kallnik 2011a]; 0.031 mM for NADH (with D-ribulose, pH 7.5, 85°C, recombinant detagged enzyme) [Kallnik 2011a]; 0.059 mM for NAD+ (with D-arabinitol, pH 8.5, 85°C, recombinant detagged enzyme) [Kallnik 2011a]; 0.069 mM for NAD+ (with D-arabinitol, pH 8.5, 85°C, recombinant Strep-tagged enzyme) [Kallnik 2011a]; 2.6 mM for D-arabinitol (pH 8.5, 85°C, recombinant detagged enzyme) [Kallnik 2011a]; 7.1 mM for D-arabinitol (pH 8.5, 85°C, recombinant Strep-tagged enzyme) [Kallnik 2011a]; 7.2 mM for D-ribulose (pH 7.5, 85°C, recombinant detagged enzyme) [Kallnik 2011a]; 13.9 mM for D-ribulose (pH 7.5, 85°C, recombinant Strep-tagged enzyme) [Kallnik 2011a]; 20 mM for D-xylitol (pH 8.5, 85°C, recombinant Strep-tagged enzyme) [Kallnik 2011a]; 21.7 mM for D-xylitol (pH 8.5, 85°C, recombinant detagged enzyme) [Kallnik 2011a]; 0.027 mM for NADH (85°C, pH 7.5, Strep-tagged enzyme, cosubstrate D-ribulose) [Kallnik 2011b]; 0.031 mM for NADH (85°C, pH 7.5, tag-less enzyme, cosubstrate D-ribulose) [Kallnik 2011b]; 0.059 mM for NAD+ (85°C, pH 8.5, tag-less enzyme, cosubstrate D-arabitol) [Kallnik 2011b]; 0.069 mM for NAD+ (85°C, pH 8.5, Strep-tagged enzyme, cosubstrate D-arabitol) [Kallnik 2011b]; 2.6 mM for D-arabitol (85°C, pH 8.5, tag-less enzyme) [Kallnik 2011b]; 7.1 mM for D-arabitol (85°C, pH 8.5, Strep-tagged enzyme) [Kallnik 2011b]; 7.2 mM for D-ribulose (85°C, pH 7.5, tag-less enzyme) [Kallnik 2011b]; 13.9 mM for D-ribulose (85°C, pH 7.5, Strep-tagged enzyme) [Kallnik 2011b]; 20 mM for D-xylitol (85°C, pH 8.5, Strep-tagged enzyme) [Kallnik 2011b]; 21.7 mM for D-xylitol (85°C, pH 8.5, tag-less enzyme) [Kallnik 2011b]
kcat in Thermotoga maritima: 11 s-1 for D-arabinitol (pH 8.5, 85°C, recombinant Strep-tagged enzyme) [Kallnik 2011a]; 11.2 s-1 for D-xylitol (pH 8.5, 85°C, recombinant Strep-tagged enzyme) [Kallnik 2011a]; 16.6 s-1 for D-xylitol (pH 8.5, 85°C, recombinant detagged enzyme) [Kallnik 2011a]; 18.7 s-1 for D-arabinitol (pH 8.5, 85°C, recombinant detagged enzyme) [Kallnik 2011a]; 165.6 s-1 for D-ribulose (pH 7.5, 85°C, recombinant Strep-tagged enzyme) [Kallnik 2011a]; 193.2 s-1 for D-ribulose (pH 7.5, 85°C, recombinant detagged enzyme) [Kallnik 2011a]; 11 s-1 for D-arabitol (85°C, pH 8.5, Strep-tagged enzyme) [Kallnik 2011b]; 11.2 s-1 for D-xylitol (85°C, pH 8.5, Strep-tagged enzyme) [Kallnik 2011b]; 16.6 s-1 for D-xylitol (85°C, pH 8.5, tag-less enzyme) [Kallnik 2011b]; 18.7 s-1 for D-arabitol (85°C, pH 8.5, tag-less enzyme) [Kallnik 2011b]; 165.6 s-1 for D-ribulose (85°C, pH 7.5, Strep-tagged enzyme) [Kallnik 2011b]; 193.2 s-1 for D-ribulose (85°C, pH 7.5, tag-less enzyme) [Kallnik 2011b]
kcat/KM in Thermotoga maritima: 0.56 mM-1 s-1 for D-xylitol (pH 8.5, 85°C, recombinant Strep-tagged enzyme) [Kallnik 2011a]; 0.74 mM-1 s-1 for D-xylitol (pH 8.5, 85°C, recombinant detagged enzyme) [Kallnik 2011a]; 1.5 mM-1 s-1 for D-arabinitol (pH 8.5, 85°C, recombinant Strep-tagged enzyme) [Kallnik 2011a]; 7.2 mM-1 s-1 for D-arabinitol (pH 8.5, 85°C, recombinant detagged enzyme) [Kallnik 2011a]; 12 mM-1 s-1 for D-ribulose (pH 7.5, 85°C, recombinant Strep-tagged enzyme) [Kallnik 2011a]; 27 mM-1 s-1 for D-ribulose (pH 7.5, 85°C, recombinant detagged enzyme) [Kallnik 2011a]; 0.56 mM-1 s-1 for D-xylitol (85°C, pH 8.5, Strep-tagged enzyme) [Kallnik 2011b]; 0.74 mM-1 s-1 for D-xylitol (85°C, pH 8.5, tag-less enzyme) [Kallnik 2011b]; 1.5 mM-1 s-1 for D-arabitol (85°C, pH 8.5, Strep-tagged enzyme) [Kallnik 2011b]; 7.2 mM-1 s-1 for D-arabitol (85°C, pH 8.5, tag-less enzyme) [Kallnik 2011b]; 12 mM-1 s-1 for D-ribulose (85°C, pH 7.5, Strep-tagged enzyme) [Kallnik 2011b]; 27 mM-1 s-1 for D-ribulose (85°C, pH 7.5, tag-less enzyme) [Kallnik 2011b]
Source tissue in Thermotoga maritima: Thermotoga maritima cannot use D-arabitol as a sole carbon source. Optimal growth temperature of Thermotoga maritima is 80°C [Kallnik 2011a]
Subunits in Thermotoga maritima: homohexamer (6 * 27600, SDS-PAGE) [Kallnik 2011a, Kallnik 2011b]; homododecamer (12 * 27600, SDS-PAGE) [Kallnik 2011b]
Molecular weight in Thermotoga maritima: 27600 Da (6 * 27600, SDS-PAGE) [Kallnik 2011a]; 164000 Da (native PAGE) [Kallnik 2011a]; 164000 Da (non-denaturing PAGE) [Kallnik 2011b]; 320000 Da (non-denaturing PAGE) [Kallnik 2011b]
pH optimum in Thermotoga maritima: 7.5 (reduction reaction) [Kallnik 2011a]; 8.5 (oxidation reaction) [Kallnik 2011a]; 7.5 (reduction of D-ribulose) [Kallnik 2011b]; 8.5 (oxidation of D-arabitol) [Kallnik 2011b]
pH range in Thermotoga maritima: 4.5-9.5 (40% and 10% of maximal activity at pH 5.5 and pH 8.5, no activity below pH 4.5 and above pH 9.5) [Kallnik 2011a]; 4.5-9.5 (oxidation of D-arabitol is not observed below pH 4.5 or above pH 9.5) [Kallnik 2011b]; 5.5-8.5 (pH 5.5: about 40% of maximal activity, pH 8.5: about 10% of maximal activity, reduction of D-ribulose) [Kallnik 2011b]
Temperature optimum in Thermotoga maritima: 85 °C [Kallnik 2011a]; 85 °C (substrate: D-arabitol) [Kallnik 2011b]
Temperature range in Thermotoga maritima: 50-85 °C (inactive below 50°C, optimal activity at 85°C) [Kallnik 2011a]; 50 °C (inactive at temperatures lower than 50 °C) [Kallnik 2011b]
Thermal stability in Thermotoga maritima: the addition of the Strep-tag led to a destabilization of tmArDH resulting in the loss of thermostability [Kallnik 2011a]; 85 °C (rapid inactivation of the recombinant Strep-tagged enzyme, while the detagged enzyme retains over 90% activity after 90 min at 85°C) [Kallnik 2011a]; 85 °C (the tag-less protein is thermostable, retaining 90% of its activity after 90 min. The Strep-tagged enzyme loese 60% of its activity after 10 min) [Kallnik 2011b]
Stability in Thermotoga maritima: K+, 60 mM, twofold increase in catalytic rates. K+ likely contributes to the overall stability of the protein and is not required for catalytic activity [Kallnik 2011b]; Mg2+, 55 mM, twofold increase in catalytic rates. Mg2+ likely contributes to the overall stability of the protein and is not required for catalytic activity [Kallnik 2011b]
Cloning in Thermotoga maritima: gene tm0297, located in an operon with tm0298 encoding a mannitol dehydrogenase, phylogenetic analysis, expression of the Strep-tagged enzyme in Escherichia coli [Kallnik 2011a]; expressed in Escherichia coli [Kallnik 2011b]
Purification in Thermotoga maritima: purified from Escherichia coli with and without a Strep-tag. The tag-less form of D-arabitol dehydrogenase has similar kinetic parameters compared to the tagged enzyme, demonstrating that the Strep-tag is not deleterious to protein function but decreases protein stability [Kallnik 2011b]
Application in Thermotoga maritima: synthesis (the enzyme catalyzed oxidation of D-arabitol to D-ribulose which is a rare ketopentose sugar that has numerous industrially applications. D-Arabitol 2-dehydrogenase from Thermotoga maritima has the potential to be a useful biocatalyst for the production of D-ribulose starting from the inexpensive D-arabitol due to its regiospecificity and thermostability) [Kallnik 2011b]
Names used in Thermotoga maritima: arabitol 2-dehydrogenase [Kallnik 2011a]; ArDH [Kallnik 2011a]; D-arabitol 2-dehydrogenase [Kallnik 2011b]; TM_0297 [Kallnik 2011b]

Protein in Candida tropicalis: studied in [Quong 1993]
Reaction and mechanism in Candida tropicalis: D-arabinitol + NAD+ = D-ribulose + NADH + H+ (in the reverse reaction the enzyme catalyzes transfer of 4(S) hydrogen of NADH) [Quong 1993]
Substrates and products in Candida tropicalis: D-arabinitol + NAD+ -> D-ribulose + NADH + H+ (r) [Quong 1993]; D-xylulose + NADH -> ? (1% of the activity with D-ribulose) [Quong 1993]; Galactitol + NAD+ -> ? (1.6% of the activity with D-arabinitol) [Quong 1993]; L-Xylulose + NADH -> ? (3% of the activity with D-ribulose) [Quong 1993]; Xylitol + NAD+ -> ? (5% of the activity with D-arabinitol) [Quong 1993]
Cofactors in Candida tropicalis: NAD+ [Quong 1993]; NADH [Quong 1993]
Metals and ions in Candida tropicalis: Mg2+ (1-5 mM, 50% increase of activity) [Quong 1993]
KM in Candida tropicalis: 0.12 mM for NAD+ [Quong 1993]; 39.8 mM for D-arabinitol [Quong 1993]
Specific activity in Candida tropicalis: 96 µmol/min/mg [Quong 1993]
Subunits in Candida tropicalis: x * 31000, SDS-PAGE [Quong 1993]
Molecular weight in Candida tropicalis: 31000 Da (x * 31000, SDS-PAGE) [Quong 1993]
pH optimum in Candida tropicalis: 10-11 (oxidation of D-arabinitol) [Quong 1993]
pH range in Candida tropicalis: 8-11 (pH 8.0: about 40% of maximal activity, pH 8.5: about 60% of maximal activity, pH 10-11: maximal activity) [Quong 1993]
pH stability in Candida tropicalis: 11 (unstable above) [Quong 1993]
Stability in Candida tropicalis: Mg2+ enhances the stability [Quong 1993]
Storage in Candida tropicalis: -80°C, stable [Quong 1993]
Application in Candida tropicalis: analysis (the specificity of the enzyme makes it useful for the development of a simple and specific method for the measurement of D-arabinitol, a metabolite of the pathogenic Candida spp. which has been described as a marker for disseminated candidiasis) [Quong 1993]

Protein in Candida albicans: studied in [Wong 1993]
Natural substrates and products in Candida albicans: D-ribulose + NADH -> D-arabinitol + NAD+ (catalyzes the final step in the synthesis of D-arabinitol) [Wong 1993]
Substrates and products in Candida albicans: D-arabinitol + NAD+ -> D-ribulose + NADH + H+ [Wong 1993]
Cofactors in Candida albicans: NAD+ [Wong 1993]; NADH [Wong 1993]
Cloning in Candida albicans: expression in Escherichia coli and Saccharomyces cerevisiae [Wong 1993]

Protein in Thermotoga maritima DSM 3109: TM_0297 (Q9WYD3) [Kallnik 2011b]
Substrates and products in Thermotoga maritima DSM 3109: D-arabitol + NAD+ -> D-ribulose + NADH + H+ [Kallnik 2011b]; D-ribulose + NADH + H+ -> D-arabitol + NAD+ [Kallnik 2011b]; D-xylitol + NAD+ -> D-xylulose + NADH + H+ [Kallnik 2011b]; D-xylulose + NADH + H+ -> D-xylitol + NAD+ [Kallnik 2011b]

Natural substrates and products in Candida albicans B331: D-ribulose + NADH -> D-arabinitol + NAD+ (catalyzes the final step in the synthesis of D-arabinitol) [Wong 1993]
Substrates and products in Candida albicans B331: D-arabinitol + NAD+ -> D-ribulose + NADH + H+ [Wong 1993]

References:
[Wong 1993] Wong, B.; Murray, J.S.; Castellanos, M.; Croen, K.D. D-Arabitol metabolism in Candida albicans: studies of the biosynthetic pathway and the gene that encodes NAD-dependent D-arabitol dehydrogenase (1993), J. Bacteriol., 175, 6314-6320.
[Quong 1993] Quong, M.W.; Miyada, C.G.; Switchenko, A.C.; Goodman, T.C. Identification, purification, and characterization of a D-arabinitol-specific dehydrogenase from Candida tropicalis (1993), Biochem. Biophys. Res. Commun., 196, 1323-1329.
[Kallnik 2011a] Kallnik, V.; Schulz, C.; Schultz, C.; Schweiger, P.; Deppenmeier, U. Properties of recombinant Strep-tagged and untagged hyperthermophilic D-arabitol dehydrogenase from Thermotoga maritima (2011), Appl. Microbiol. Biotechnol., 90, 1285-1293.
[Kallnik 2011b] Kallnik, V.; Schultz, C.; Schweiger, P.; Deppenmeier, U. Properties of recombinant Strep-tagged and untagged hyperthermophilic D-arabitol dehydrogenase from Thermotoga maritima (2011), Appl. Microbiol. Biotechnol., 90, 1285-1293 .